MNXR159062: Beta-ketoacyl CoA thiolase (22:5 3-oxo-(7Z,10Z,13Z,16Z,19Z))

Reaction: 3-oxo-(7Z,10Z,13Z,16Z,19Z)-docosapentaenoyl-CoA (MNXM1091866) + CoA (MNXM727276) = acetyl-CoA (MNXM1104266) + (5Z,8Z,11Z,14Z,17Z)-eicosapentaenoyl-CoA (MNXM1105681)
Not balanced or not checked.
Compounds:
- 3-oxo-(7Z,10Z,13Z,16Z,19Z)-docosapentaenoyl-CoA (MNXM1091866; biggM:3odcos710131619coa)
- CoA (MNXM727276; chebi:57287), C21H32N7O16P3S, charge -4, SMILES CC(C)(COP(=O)([O-])OP(=O)([O-])OC[C@H]1O[C@@H](N2C=NC3=C2N=CN=C3N)[C@H](O)[C@@H]1OP(=O)([O-])[O-])[C@@H](O)C(=O)NCCC(=O)NCCS
- acetyl-CoA (MNXM1104266; chebi:57288), C23H34N7O17P3S, charge -4, SMILES CC(=O)SCCNC(=O)CCNC(=O)[C@H](O)C(C)(C)COP(=O)([O-])OP(=O)([O-])OC[C@H]1O[C@@H](N2C=NC3=C2N=CN=C3N)[C@H](O)[C@@H]1OP(=O)([O-])[O-]
- (5Z,8Z,11Z,14Z,17Z)-eicosapentaenoyl-CoA (MNXM1105681; chebi:73862), C41H60N7O17P3S, charge -4, SMILES CC/C=C\C/C=C\C/C=C\C/C=C\C/C=C\CCCC(=O)SCCNC(=O)CCNC(=O)[C@H](O)C(C)(C)COP(=O)([O-])OP(=O)([O-])OC[C@H]1O[C@@H](N2C=NC3=C2N=CN=C3N)[C@H](O)[C@@H]1OP(=O)([O-])[O-]

The same reaction in each source database:
- BiGG KAT225_3OXO7Z10Z13Z16Z19Z_x (Beta-ketoacyl CoA thiolase (22:5 3-oxo-(7Z,10Z,13Z,16Z,19Z))): Acetyl-CoA + Timnodonyl coenzyme A = Coenzyme A + 3-oxo-(7Z,10Z,13Z,16Z,19Z)-docosapentaenoyl-CoA
